Pipoxolan suppresses the inflammatory factors of NF‐KB, AP‐1, and STATs, but activates the antioxidative factor Nrf2 in LPS‐stimulated RAW 264.7 murine macrophage cells
Pipoxolan suppresses the inflammatory factors of NF‐κB, AP‐1, and STATs, but activates the antioxidative factor Nrf2 in LPS‐stimulated RAW 264.7 murine macrophage cells. Yu‐Hsien Lin, et al. Environ Toxicol. 2020 Dec;35(12):1352-1363. PMC7689704, F8

Proposed mechanism depicting the effect of pipoxolan (PIPO) suppressing the TLR4/AKT pathway, which inhibited the anti‐inflammatory effects via the mitogen‐activated protein kinase (MAPK)/AP‐1, inhibitor kappa B (IκB)/NF‐κB, and Janus kinase (JAK)/signal transducer and activator of transcription (STAT) transcription factor pathways, and activating the antioxidant effects via Nrf2/HO‐1 signaling pathways on lipopolysaccharide (LPS)‐stimulated macrophages [Color figure can be viewed at wileyonlinelibrary.com]

Candidate Homo sapiens genes, from OCR of the figure and alias matching: LBP, CD14, TLR4, TIRAP, MYD88, JAK1, JAK2, STAT1, STAT3, FOS, CAT
